Selenocysteinyl-tRNA(Sec) biosynthesis in Edwardsiella ictaluri (strain 93-146)

Class: Aminoacyl-tRNA biosynthesis

Sub-pathway: L-seryl-tRNA(Sec) from L-serine and tRNA(Sec)
Step 1 of 1: Serine--tRNA ligase, gene serS (NT01EI_2481), UniProt C5BE90, EC 6.1.1.11
  tRNA(Ser) + L-serine + ATP = L-seryl-tRNA(Ser) + AMP + diphosphate + H(+) [RHEA:12292]
  tRNA(Sec) + L-serine + ATP = L-seryl-tRNA(Sec) + AMP + diphosphate + H(+) [RHEA:42580]
  Location: Cytoplasm
  Evidence for the pathway: by sequence model

Sub-pathway: selenocysteinyl-tRNA(Sec) from L-seryl-tRNA(Sec) (bacterial route)
Step 1 of 1: L-seryl-tRNA(Sec) selenium transferase, gene selA (NT01EI_3472), UniProt C5BC01, EC 2.9.1.1
  L-seryl-tRNA(Sec) + selenophosphate + H(+) = L-selenocysteinyl-tRNA(Sec) + phosphate [RHEA:22728]
  Cofactors: pyridoxal 5'-phosphate
  Location: Cytoplasm
  Evidence for the pathway: by sequence model
